Organism: Drosophila melanogaster

Components:
rt (Protein O-mannosyltransferase 1, UniProt Q9VTK2)
tw (Protein O-mannosyl-transferase 2, UniProt Q9W5D4)

Comment: PSI-XML 2.5 interaction id 1879
EC: 2.4.1.109
Rhea reactions: RHEA:53396, RHEA:17377
Evidence: biological system reconstruction evidence based on inference from background scientific knowledge used in manual assertion (ECO:0005547)
References: PMID 30852302, PMID 19969597

Complex: POMT1-POMT2 O-mannosyltransferase complex
Complex Portal accession: CPX-2372

Catalyzes the addition of an O-linked mannose to the hydroxyl group of serines or threonines of proteins such as the transmembrane protein dystroglycan (A0A0C4DHF6). Drosophila O-mannose exists on proteins as a monosaccharide. Activity is required during early development to establish proper muscle contractions and body posture.

Gene Ontology: dolichyl-phosphate-mannose-protein mannosyltransferase complex (GO:0031502); dolichyl-phosphate-mannose-protein mannosyltransferase activity (GO:0004169); protein O-linked mannosylation (GO:0035269); endoplasmic reticulum membrane (GO:0005789)